Glyoxal
Rattus norvegicus, Comparative Toxicogenomics Database, MeSH D006037

Glyoxal results in increased expression of protein:
- Camp, Defb2 (PMID 29496360)

Interactions in context:
- [AKR1B8 protein co-treated with NADP] affects the reduction of Glyoxal (PMID 18845131)
- [Chloral Hydrate results in decreased activity of ALDH2 protein] which results in increased susceptibility to Glyoxal (PMID 21334317)
- [Disulfiram results in decreased activity of ALDH2 protein] which results in increased susceptibility to Glyoxal (PMID 21334317)
- Glyoxal promotes the reaction [Capsaicin results in increased expression of CAMP protein] (PMID 29496360)
- CAT protein results in decreased susceptibility to Glyoxal (PMID 21334317)
- Glyoxal promotes the reaction [Capsaicin results in increased expression of DEFB2 protein] (PMID 29496360)
- [Capsaicin results in increased susceptibility to Glyoxal] which results in increased expression of IFNG mRNA (PMID 29496360)
- [Capsaicin results in increased susceptibility to Glyoxal] which results in increased expression of TNF mRNA (PMID 29496360)

Effects on cell and tissue processes:
- Glyoxal results in decreased cellular metabolic process, in Liver, Mitochondria (PMID 34165024)
- [Capsaicin results in increased cellular response to glyoxal] which results in increased susceptibility to Glyoxal, in Skin (PMID 29496360)
- Glyoxal affects glutathione metabolic process, in Liver, Mitochondria (PMID 28639457, 34165024)
- [Glyoxal affects glutathione metabolic process] which results in decreased abundance of Glutathione, in Liver, Mitochondria (PMID 28639457, 34165024)
- Lovastatin inhibits the reaction [[Glyoxal affects glutathione metabolic process] which results in decreased abundance of Glutathione], in Liver, Mitochondria (PMID 34165024)
- Glyoxal affects lipid catabolic process, in Liver, Mitochondria (PMID 28639457)
- [Glyoxal affects lipid catabolic process] which results in increased abundance of Malondialdehyde, in Liver, Mitochondria (PMID 28639457)
- [linsidomine results in increased lipid catabolic process] which results in increased abundance of Glyoxal, in Myocytes, Cardiac, Cells, Cultured (PMID 28086193)
- Glyoxal results in increased lipid oxidation, in Liver, Mitochondria (PMID 34165024)
- Lovastatin inhibits the reaction [[Glyoxal results in increased lipid oxidation] which results in increased abundance of Malondialdehyde], in Liver, Mitochondria (PMID 34165024)
- Amitrole promotes the reaction [Glyoxal results in increased positive regulation of cell death], in Hepatocytes, Cells, Cultured (PMID 25446858)
- caffeic acid inhibits the reaction [Amitrole promotes the reaction [Glyoxal results in increased positive regulation of cell death]], in Hepatocytes, Cells, Cultured (PMID 25446858)
- caffeic acid inhibits the reaction [Disulfiram promotes the reaction [Glyoxal results in increased positive regulation of cell death]], in Hepatocytes, Cells, Cultured (PMID 25446858)
- caffeic acid inhibits the reaction [Glutathione deficiency promotes the reaction [Glyoxal results in increased positive regulation of cell death]], in Hepatocytes, Cells, Cultured (PMID 25446858)
- caffeic acid inhibits the reaction [Glyoxal results in increased positive regulation of cell death], in Hepatocytes, Cells, Cultured (PMID 25446858)
- caffeic acid inhibits the reaction [Hydrogen Peroxide promotes the reaction [Glyoxal results in increased positive regulation of cell death]], in Hepatocytes, Cells, Cultured (PMID 25446858)
- Disulfiram promotes the reaction [Glyoxal results in increased positive regulation of cell death], in Hepatocytes, Cells, Cultured (PMID 25446858)
- ethyl ferulate inhibits the reaction [Amitrole promotes the reaction [Glyoxal results in increased positive regulation of cell death]], in Hepatocytes, Cells, Cultured (PMID 25446858)
- ethyl ferulate inhibits the reaction [Disulfiram promotes the reaction [Glyoxal results in increased positive regulation of cell death]], in Hepatocytes, Cells, Cultured (PMID 25446858)
- ethyl ferulate inhibits the reaction [Glutathione deficiency promotes the reaction [Glyoxal results in increased positive regulation of cell death]], in Hepatocytes, Cells, Cultured (PMID 25446858)
- ethyl ferulate inhibits the reaction [Glyoxal results in increased positive regulation of cell death], in Hepatocytes, Cells, Cultured (PMID 25446858)
- ethyl ferulate inhibits the reaction [Hydrogen Peroxide promotes the reaction [Glyoxal results in increased positive regulation of cell death]], in Hepatocytes, Cells, Cultured (PMID 25446858)
- ferulaldehyde inhibits the reaction [Amitrole promotes the reaction [Glyoxal results in increased positive regulation of cell death]], in Hepatocytes, Cells, Cultured (PMID 25446858)
- ferulaldehyde inhibits the reaction [Disulfiram promotes the reaction [Glyoxal results in increased positive regulation of cell death]], in Hepatocytes, Cells, Cultured (PMID 25446858)
- ferulaldehyde inhibits the reaction [Glutathione deficiency promotes the reaction [Glyoxal results in increased positive regulation of cell death]], in Hepatocytes, Cells, Cultured (PMID 25446858)
- ferulaldehyde inhibits the reaction [Glyoxal results in increased positive regulation of cell death], in Hepatocytes, Cells, Cultured (PMID 25446858)
- ferulaldehyde inhibits the reaction [Hydrogen Peroxide promotes the reaction [Glyoxal results in increased positive regulation of cell death]], in Hepatocytes, Cells, Cultured (PMID 25446858)
- ferulic acid inhibits the reaction [Amitrole promotes the reaction [Glyoxal results in increased positive regulation of cell death]], in Hepatocytes, Cells, Cultured (PMID 25446858)
- ferulic acid inhibits the reaction [Disulfiram promotes the reaction [Glyoxal results in increased positive regulation of cell death]], in Hepatocytes, Cells, Cultured (PMID 25446858)
- ferulic acid inhibits the reaction [Glutathione deficiency promotes the reaction [Glyoxal results in increased positive regulation of cell death]], in Hepatocytes, Cells, Cultured (PMID 25446858)
- ferulic acid inhibits the reaction [Glyoxal results in increased positive regulation of cell death], in Hepatocytes, Cells, Cultured (PMID 25446858)
- ferulic acid inhibits the reaction [Hydrogen Peroxide promotes the reaction [Glyoxal results in increased positive regulation of cell death]], in Hepatocytes, Cells, Cultured (PMID 25446858)
- Glutathione deficiency promotes the reaction [Glyoxal results in increased positive regulation of cell death], in Hepatocytes, Cells, Cultured (PMID 25446858)
- Glyoxal results in increased positive regulation of cell death, in Hepatocytes, Cells, Cultured (PMID 25446858)
- Hydrogen Peroxide promotes the reaction [Glyoxal results in increased positive regulation of cell death], in Hepatocytes, Cells, Cultured (PMID 25446858)
- methyl ferulate inhibits the reaction [Amitrole promotes the reaction [Glyoxal results in increased positive regulation of cell death]], in Hepatocytes, Cells, Cultured (PMID 25446858)
- methyl ferulate inhibits the reaction [Disulfiram promotes the reaction [Glyoxal results in increased positive regulation of cell death]], in Hepatocytes, Cells, Cultured (PMID 25446858)
- methyl ferulate inhibits the reaction [Glutathione deficiency promotes the reaction [Glyoxal results in increased positive regulation of cell death]], in Hepatocytes, Cells, Cultured (PMID 25446858)
- methyl ferulate inhibits the reaction [Glyoxal results in increased positive regulation of cell death], in Hepatocytes, Cells, Cultured (PMID 25446858)
- methyl ferulate inhibits the reaction [Hydrogen Peroxide promotes the reaction [Glyoxal results in increased positive regulation of cell death]], in Hepatocytes, Cells, Cultured (PMID 25446858)
- p-coumaric acid inhibits the reaction [Amitrole promotes the reaction [Glyoxal results in increased positive regulation of cell death]], in Hepatocytes, Cells, Cultured (PMID 25446858)
- p-coumaric acid inhibits the reaction [Disulfiram promotes the reaction [Glyoxal results in increased positive regulation of cell death]], in Hepatocytes, Cells, Cultured (PMID 25446858)
- p-coumaric acid inhibits the reaction [Glutathione deficiency promotes the reaction [Glyoxal results in increased positive regulation of cell death]], in Hepatocytes, Cells, Cultured (PMID 25446858)
- p-coumaric acid inhibits the reaction [Glyoxal results in increased positive regulation of cell death], in Hepatocytes, Cells, Cultured (PMID 25446858)
- p-coumaric acid inhibits the reaction [Hydrogen Peroxide promotes the reaction [Glyoxal results in increased positive regulation of cell death]], in Hepatocytes, Cells, Cultured (PMID 25446858)
- Amitrole promotes the reaction [Glyoxal results in decreased positive regulation of mitochondrial membrane potential], in Hepatocytes, Cells, Cultured (PMID 25446858)
- caffeic acid inhibits the reaction [Amitrole promotes the reaction [Glyoxal results in decreased positive regulation of mitochondrial membrane potential]], in Hepatocytes, Cells, Cultured (PMID 25446858)
- caffeic acid inhibits the reaction [Disulfiram promotes the reaction [Glyoxal results in decreased positive regulation of mitochondrial membrane potential]], in Hepatocytes, Cells, Cultured (PMID 25446858)
- caffeic acid inhibits the reaction [Glutathione deficiency promotes the reaction [Glyoxal results in decreased positive regulation of mitochondrial membrane potential]], in Hepatocytes, Cells, Cultured (PMID 25446858)
- caffeic acid inhibits the reaction [Glyoxal results in decreased positive regulation of mitochondrial membrane potential], in Hepatocytes, Cells, Cultured (PMID 25446858)
- caffeic acid inhibits the reaction [Hydrogen Peroxide promotes the reaction [Glyoxal results in decreased positive regulation of mitochondrial membrane potential]], in Hepatocytes, Cells, Cultured (PMID 25446858)
- Disulfiram promotes the reaction [Glyoxal results in decreased positive regulation of mitochondrial membrane potential], in Hepatocytes, Cells, Cultured (PMID 25446858)
- ethyl ferulate inhibits the reaction [Amitrole promotes the reaction [Glyoxal results in decreased positive regulation of mitochondrial membrane potential]], in Hepatocytes, Cells, Cultured (PMID 25446858)
- ethyl ferulate inhibits the reaction [Disulfiram promotes the reaction [Glyoxal results in decreased positive regulation of mitochondrial membrane potential]], in Hepatocytes, Cells, Cultured (PMID 25446858)
- ethyl ferulate inhibits the reaction [Glutathione deficiency promotes the reaction [Glyoxal results in decreased positive regulation of mitochondrial membrane potential]], in Hepatocytes, Cells, Cultured (PMID 25446858)
- ethyl ferulate inhibits the reaction [Glyoxal results in decreased positive regulation of mitochondrial membrane potential], in Hepatocytes, Cells, Cultured (PMID 25446858)
- ethyl ferulate inhibits the reaction [Hydrogen Peroxide promotes the reaction [Glyoxal results in decreased positive regulation of mitochondrial membrane potential]], in Hepatocytes, Cells, Cultured (PMID 25446858)
- ferulaldehyde inhibits the reaction [Amitrole promotes the reaction [Glyoxal results in decreased positive regulation of mitochondrial membrane potential]], in Hepatocytes, Cells, Cultured (PMID 25446858)
- ferulaldehyde inhibits the reaction [Disulfiram promotes the reaction [Glyoxal results in decreased positive regulation of mitochondrial membrane potential]], in Hepatocytes, Cells, Cultured (PMID 25446858)
- ferulaldehyde inhibits the reaction [Glutathione deficiency promotes the reaction [Glyoxal results in decreased positive regulation of mitochondrial membrane potential]], in Hepatocytes, Cells, Cultured (PMID 25446858)
- ferulaldehyde inhibits the reaction [Glyoxal results in decreased positive regulation of mitochondrial membrane potential], in Hepatocytes, Cells, Cultured (PMID 25446858)
- ferulaldehyde inhibits the reaction [Hydrogen Peroxide promotes the reaction [Glyoxal results in decreased positive regulation of mitochondrial membrane potential]], in Hepatocytes, Cells, Cultured (PMID 25446858)
- ferulic acid inhibits the reaction [Amitrole promotes the reaction [Glyoxal results in decreased positive regulation of mitochondrial membrane potential]], in Hepatocytes, Cells, Cultured (PMID 25446858)
- ferulic acid inhibits the reaction [Disulfiram promotes the reaction [Glyoxal results in decreased positive regulation of mitochondrial membrane potential]], in Hepatocytes, Cells, Cultured (PMID 25446858)
- ferulic acid inhibits the reaction [Glutathione deficiency promotes the reaction [Glyoxal results in decreased positive regulation of mitochondrial membrane potential]], in Hepatocytes, Cells, Cultured (PMID 25446858)
- ferulic acid inhibits the reaction [Glyoxal results in decreased positive regulation of mitochondrial membrane potential], in Hepatocytes, Cells, Cultured (PMID 25446858)
- ferulic acid inhibits the reaction [Hydrogen Peroxide promotes the reaction [Glyoxal results in decreased positive regulation of mitochondrial membrane potential]], in Hepatocytes, Cells, Cultured (PMID 25446858)
- Glutathione deficiency promotes the reaction [Glyoxal results in decreased positive regulation of mitochondrial membrane potential], in Hepatocytes, Cells, Cultured (PMID 25446858)
- Glyoxal results in decreased positive regulation of mitochondrial membrane potential, in Hepatocytes, Cells, Cultured (PMID 25446858)
- Hydrogen Peroxide promotes the reaction [Glyoxal results in decreased positive regulation of mitochondrial membrane potential], in Hepatocytes, Cells, Cultured (PMID 25446858)
- methyl ferulate inhibits the reaction [Amitrole promotes the reaction [Glyoxal results in decreased positive regulation of mitochondrial membrane potential]], in Hepatocytes, Cells, Cultured (PMID 25446858)
- methyl ferulate inhibits the reaction [Disulfiram promotes the reaction [Glyoxal results in decreased positive regulation of mitochondrial membrane potential]], in Hepatocytes, Cells, Cultured (PMID 25446858)
- methyl ferulate inhibits the reaction [Glutathione deficiency promotes the reaction [Glyoxal results in decreased positive regulation of mitochondrial membrane potential]], in Hepatocytes, Cells, Cultured (PMID 25446858)
- methyl ferulate inhibits the reaction [Glyoxal results in decreased positive regulation of mitochondrial membrane potential], in Hepatocytes, Cells, Cultured (PMID 25446858)
- methyl ferulate inhibits the reaction [Hydrogen Peroxide promotes the reaction [Glyoxal results in decreased positive regulation of mitochondrial membrane potential]], in Hepatocytes, Cells, Cultured (PMID 25446858)
- p-coumaric acid inhibits the reaction [Amitrole promotes the reaction [Glyoxal results in decreased positive regulation of mitochondrial membrane potential]], in Hepatocytes, Cells, Cultured (PMID 25446858)
- p-coumaric acid inhibits the reaction [Disulfiram promotes the reaction [Glyoxal results in decreased positive regulation of mitochondrial membrane potential]], in Hepatocytes, Cells, Cultured (PMID 25446858)
- p-coumaric acid inhibits the reaction [Glutathione deficiency promotes the reaction [Glyoxal results in decreased positive regulation of mitochondrial membrane potential]], in Hepatocytes, Cells, Cultured (PMID 25446858)
- p-coumaric acid inhibits the reaction [Glyoxal results in decreased positive regulation of mitochondrial membrane potential], in Hepatocytes, Cells, Cultured (PMID 25446858)
- p-coumaric acid inhibits the reaction [Hydrogen Peroxide promotes the reaction [Glyoxal results in decreased positive regulation of mitochondrial membrane potential]], in Hepatocytes, Cells, Cultured (PMID 25446858)
- Amitrole promotes the reaction [Glyoxal results in increased positive regulation of reactive oxygen species biosynthetic process], in Hepatocytes, Cells, Cultured (PMID 25446858)
- caffeic acid inhibits the reaction [Amitrole promotes the reaction [Glyoxal results in increased positive regulation of reactive oxygen species biosynthetic process]], in Hepatocytes, Cells, Cultured (PMID 25446858)
- caffeic acid inhibits the reaction [Disulfiram promotes the reaction [Glyoxal results in increased positive regulation of reactive oxygen species biosynthetic process]], in Hepatocytes, Cells, Cultured (PMID 25446858)
- caffeic acid inhibits the reaction [Glutathione deficiency promotes the reaction [Glyoxal results in increased positive regulation of reactive oxygen species biosynthetic process]], in Hepatocytes, Cells, Cultured (PMID 25446858)
- caffeic acid inhibits the reaction [Glyoxal results in increased positive regulation of reactive oxygen species biosynthetic process], in Hepatocytes, Cells, Cultured (PMID 25446858)
- caffeic acid inhibits the reaction [Hydrogen Peroxide promotes the reaction [Glyoxal results in increased positive regulation of reactive oxygen species biosynthetic process]], in Hepatocytes, Cells, Cultured (PMID 25446858)
- Disulfiram promotes the reaction [Glyoxal results in increased positive regulation of reactive oxygen species biosynthetic process], in Hepatocytes, Cells, Cultured (PMID 25446858)
- ethyl ferulate inhibits the reaction [Amitrole promotes the reaction [Glyoxal results in increased positive regulation of reactive oxygen species biosynthetic process]], in Hepatocytes, Cells, Cultured (PMID 25446858)
- ethyl ferulate inhibits the reaction [Disulfiram promotes the reaction [Glyoxal results in increased positive regulation of reactive oxygen species biosynthetic process]], in Hepatocytes, Cells, Cultured (PMID 25446858)
- ethyl ferulate inhibits the reaction [Glutathione deficiency promotes the reaction [Glyoxal results in increased positive regulation of reactive oxygen species biosynthetic process]], in Hepatocytes, Cells, Cultured (PMID 25446858)
- ethyl ferulate inhibits the reaction [Glyoxal results in increased positive regulation of reactive oxygen species biosynthetic process], in Hepatocytes, Cells, Cultured (PMID 25446858)
- ethyl ferulate inhibits the reaction [Hydrogen Peroxide promotes the reaction [Glyoxal results in increased positive regulation of reactive oxygen species biosynthetic process]], in Hepatocytes, Cells, Cultured (PMID 25446858)
- ferulaldehyde inhibits the reaction [Amitrole promotes the reaction [Glyoxal results in increased positive regulation of reactive oxygen species biosynthetic process]], in Hepatocytes, Cells, Cultured (PMID 25446858)
- ferulaldehyde inhibits the reaction [Disulfiram promotes the reaction [Glyoxal results in increased positive regulation of reactive oxygen species biosynthetic process]], in Hepatocytes, Cells, Cultured (PMID 25446858)
- ferulaldehyde inhibits the reaction [Glutathione deficiency promotes the reaction [Glyoxal results in increased positive regulation of reactive oxygen species biosynthetic process]], in Hepatocytes, Cells, Cultured (PMID 25446858)
- ferulaldehyde inhibits the reaction [Glyoxal results in increased positive regulation of reactive oxygen species biosynthetic process], in Hepatocytes, Cells, Cultured (PMID 25446858)
- ferulaldehyde inhibits the reaction [Hydrogen Peroxide promotes the reaction [Glyoxal results in increased positive regulation of reactive oxygen species biosynthetic process]], in Hepatocytes, Cells, Cultured (PMID 25446858)
- ferulic acid inhibits the reaction [Amitrole promotes the reaction [Glyoxal results in increased positive regulation of reactive oxygen species biosynthetic process]], in Hepatocytes, Cells, Cultured (PMID 25446858)
- ferulic acid inhibits the reaction [Disulfiram promotes the reaction [Glyoxal results in increased positive regulation of reactive oxygen species biosynthetic process]], in Hepatocytes, Cells, Cultured (PMID 25446858)
- ferulic acid inhibits the reaction [Glutathione deficiency promotes the reaction [Glyoxal results in increased positive regulation of reactive oxygen species biosynthetic process]], in Hepatocytes, Cells, Cultured (PMID 25446858)
- ferulic acid inhibits the reaction [Glyoxal results in increased positive regulation of reactive oxygen species biosynthetic process], in Hepatocytes, Cells, Cultured (PMID 25446858)
- ferulic acid inhibits the reaction [Hydrogen Peroxide promotes the reaction [Glyoxal results in increased positive regulation of reactive oxygen species biosynthetic process]], in Hepatocytes, Cells, Cultured (PMID 25446858)
- Glutathione deficiency promotes the reaction [Glyoxal results in increased positive regulation of reactive oxygen species biosynthetic process], in Hepatocytes, Cells, Cultured (PMID 25446858)
- Glyoxal results in increased positive regulation of reactive oxygen species biosynthetic process, in Hepatocytes, Cells, Cultured (PMID 25446858)
- Hydrogen Peroxide promotes the reaction [Glyoxal results in increased positive regulation of reactive oxygen species biosynthetic process], in Hepatocytes, Cells, Cultured (PMID 25446858)
- methyl ferulate inhibits the reaction [Amitrole promotes the reaction [Glyoxal results in increased positive regulation of reactive oxygen species biosynthetic process]], in Hepatocytes, Cells, Cultured (PMID 25446858)
- methyl ferulate inhibits the reaction [Disulfiram promotes the reaction [Glyoxal results in increased positive regulation of reactive oxygen species biosynthetic process]], in Hepatocytes, Cells, Cultured (PMID 25446858)
- methyl ferulate inhibits the reaction [Glutathione deficiency promotes the reaction [Glyoxal results in increased positive regulation of reactive oxygen species biosynthetic process]], in Hepatocytes, Cells, Cultured (PMID 25446858)
- methyl ferulate inhibits the reaction [Glyoxal results in increased positive regulation of reactive oxygen species biosynthetic process], in Hepatocytes, Cells, Cultured (PMID 25446858)
- methyl ferulate inhibits the reaction [Hydrogen Peroxide promotes the reaction [Glyoxal results in increased positive regulation of reactive oxygen species biosynthetic process]], in Hepatocytes, Cells, Cultured (PMID 25446858)
- p-coumaric acid inhibits the reaction [Amitrole promotes the reaction [Glyoxal results in increased positive regulation of reactive oxygen species biosynthetic process]], in Hepatocytes, Cells, Cultured (PMID 25446858)
- p-coumaric acid inhibits the reaction [Disulfiram promotes the reaction [Glyoxal results in increased positive regulation of reactive oxygen species biosynthetic process]], in Hepatocytes, Cells, Cultured (PMID 25446858)
- p-coumaric acid inhibits the reaction [Glutathione deficiency promotes the reaction [Glyoxal results in increased positive regulation of reactive oxygen species biosynthetic process]], in Hepatocytes, Cells, Cultured (PMID 25446858)
- p-coumaric acid inhibits the reaction [Glyoxal results in increased positive regulation of reactive oxygen species biosynthetic process], in Hepatocytes, Cells, Cultured (PMID 25446858)
- p-coumaric acid inhibits the reaction [Hydrogen Peroxide promotes the reaction [Glyoxal results in increased positive regulation of reactive oxygen species biosynthetic process]], in Hepatocytes, Cells, Cultured (PMID 25446858)
- Amitrole promotes the reaction [Glyoxal results in increased protein oxidation], in Hepatocytes, Cells, Cultured (PMID 25446858)
- ferulic acid inhibits the reaction [Glutathione deficiency promotes the reaction [Glyoxal results in increased protein oxidation]], in Hepatocytes, Cells, Cultured (PMID 25446858)
- Glutathione deficiency promotes the reaction [Glyoxal results in increased protein oxidation], in Hepatocytes, Cells, Cultured (PMID 25446858)
- Glyoxal results in increased protein oxidation, in Hepatocytes, Cells, Cultured (PMID 25446858)
- Glyoxal results in increased protein oxidation, in Liver, Mitochondria (PMID 28639457, 34165024)
- Lovastatin inhibits the reaction [Glyoxal results in increased protein oxidation], in Liver, Mitochondria (PMID 34165024)
- Glyoxal affects reactive oxygen species metabolic process, in Liver, Mitochondria (PMID 28639457)
- [Glyoxal affects reactive oxygen species metabolic process] which results in increased abundance of Reactive Oxygen Species, in Liver, Mitochondria (PMID 28639457)
- Glyoxal results in increased reactive oxygen species metabolic process, in Liver, Mitochondria (PMID 34165024)
- [Glyoxal results in increased reactive oxygen species metabolic process] which results in increased abundance of Reactive Oxygen Species, in Liver, Mitochondria (PMID 34165024)
- Lovastatin inhibits the reaction [[Glyoxal results in increased reactive oxygen species metabolic process] which results in increased abundance of Reactive Oxygen Species], in Liver, Mitochondria (PMID 34165024)
- Glyoxal affects regulation of mitochondrial membrane potential, in Liver, Mitochondrial Membranes (PMID 28639457)
- Glyoxal affects regulation of mitochondrial membrane potential, in Liver, Mitochondria (PMID 34165024)
- Lovastatin inhibits the reaction [Glyoxal affects regulation of mitochondrial membrane potential], in Liver, Mitochondria (PMID 34165024)
- Glyoxal results in decreased succinate dehydrogenase (ubiquinone) activity, in Liver, Mitochondria (PMID 28639457, 34165024)
- Lovastatin inhibits the reaction [Glyoxal results in decreased succinate dehydrogenase (ubiquinone) activity], in Liver, Mitochondria (PMID 34165024)
